Organism: Homo sapiens

Regulation collected from pathway and interaction resources:
1. AR (Androgen receptor) regulates transcription of [this gene product] [HTRIdb; PMID 20610535]
2. Small molecules without a cited paper, each acts on [this gene product]: 60953 [CancerDrugsDB]
3. Binding partners, no direction known: LDLRAD1 [HuRI, IntAct; PMID 25416956, 31515488, 32296183]

Intercellular roles and location: adhesion, cell surface, extracellular, matrix adhesion, plasma membrane transmembrane, receptor, transmembrane

Target: ADGRG7
Identifier: Q96K78
Protein name: Adhesion G protein-coupled receptor G7